Fam58b: innate immunity interactions
Curated in InnateDB. Organism: Mus musculus.

- Tal1 interacts with Fam58b (physical association; Fam58b dna). chromatin immunoprecipitation assay, hematopoietic progenitor cell, hematopoietic cell line, PMID 19346495